MNXR180589: JM_Cre_669

Reaction: (1S,2R)-1-C-(indol-3-yl)glycerol 3-phosphate (MNXM730763) [side 1] = (1S,2R)-1-C-(indol-3-yl)glycerol 3-phosphate (MNXM730763) [side 2]
Mass and charge balanced. Transport between compartments.
Compounds:
- (1S,2R)-1-C-(indol-3-yl)glycerol 3-phosphate (MNXM730763; chebi:58866), C11H12NO6P, charge -2, SMILES O=P([O-])([O-])OC[C@@H](O)[C@@H](O)C1=CNC2=C1C=CC=C2

The same reaction in each source database:
- ModelSEED rxn34143 (JM_Cre_669): Indoleglycerol phosphate [inside] = Indoleglycerol phosphate [outside]
- ModelSEED rxn34144 (JM_Cre_671): Indoleglycerol phosphate [inside] = Indoleglycerol phosphate [outside]
